Methylglyoxal degradation in Cereibacter sphaeroides (strain ATCC 17029 / ATH 2.4.9) (Rhodobacter sphaeroides)

Class: Secondary metabolite metabolism

Sub-pathway: (R)-lactate from methylglyoxal
Step 2 of 2: Hydroxyacylglutathione hydrolase, gene gloB (Rsph17029_0969), UniProt A3PIB4, EC 3.1.2.6
  an S-(2-hydroxyacyl)glutathione + H2O = a 2-hydroxy carboxylate + glutathione + H(+) [RHEA:21864]
  Cofactors: Zn(2+)
  Evidence for the pathway: by sequence model
